# N1a-N1b:*-C1a:C1y-C1y
KEGG reaction class RC02262 (atom-type changes at the reaction centre, the different atoms and the matched atoms)

[Substrate-product pairs]
3'-Demethylstaurosporine / O-Demethyl-N-demethyl-staurosporine
dTDP-4-amino-2,3,4,6-tetradeoxy-D-glucose / dTDP-4-(methylamino)-2,3,4,6-tetradeoxy-D-glucose
Gentamicin A / 3''-Amino-3''-deoxygentamicin A2
Demecolcine / Deacetylcolchicine
dTDP-4-amino-2,4-dideoxy-beta-L-xylose / dTDP-4-methylamino-2,4-dideoxy-beta-L-xylose
4-Amino-anhydrotetracycline / 4-Methylamino-4-de(dimethylamino)anhydrotetracycline
NDP-2-amino-2,6-dideoxy-D-galactose / NDP-2-methylamino-2,6-dideoxy-D-galactose

[Reactions]
O-Demethyl-N-demethyl-staurosporine <=> 3'-Demethylstaurosporine (R11129)
S-Adenosyl-L-methionine + dTDP-4-amino-2,3,4,6-tetradeoxy-D-glucose <=> S-Adenosyl-L-homocysteine + dTDP-4-(methylamino)-2,3,4,6-tetradeoxy-D-glucose (R11452)
S-Adenosyl-L-methionine + 3''-Amino-3''-deoxygentamicin A2 <=> S-Adenosyl-L-homocysteine + Gentamicin A (R11292)
Demecolcine <=> Deacetylcolchicine (R08452)
S-Adenosyl-L-methionine + dTDP-4-amino-2,4-dideoxy-beta-L-xylose <=> S-Adenosyl-L-homocysteine + dTDP-4-methylamino-2,4-dideoxy-beta-L-xylose (R11476)
S-Adenosyl-L-methionine + 4-Amino-anhydrotetracycline <=> S-Adenosyl-L-homocysteine + 4-Methylamino-4-de(dimethylamino)anhydrotetracycline (R11520)
NDP-2-amino-2,6-dideoxy-D-galactose <=> NDP-2-methylamino-2,6-dideoxy-D-galactose (R11434)

[Pathways]
Staurosporine biosynthesis (rn00404)
Polyketide sugar unit biosynthesis (rn00523)
Neomycin, kanamycin and gentamicin biosynthesis (rn00524)
Isoquinoline alkaloid biosynthesis (rn00950)
Biosynthesis of enediyne antibiotics (rn01059)
Metabolic pathways (rn01100)
Biosynthesis of secondary metabolites (rn01110)

[Orthologs]
dTDP-4-amino-2,3,4,6-tetradeoxy-D-glucose N,N-dimethyltransferase [EC:2.1.1.324] (K13330)
4-amino-anhydrotetracycline N4-methyltransferase [EC:2.1.1.335] (K14255)
N-methyltransferase StaMA [EC:2.1.1.-] (K20081)
SAM-dependent 3''-N-methyltransferase [EC:2.1.1.-] (K20592)
N-methyltransferase [EC:2.1.1.-] (K21215)
dTDP-4-amino-2,4-dideoxy-beta-L-xylose N-methyltransferase [EC:2.1.1.-] (K21335)
